Organism: Escherichia coli K-12
Assembly: 26-mer

Components:
- clpP (ATP-dependent Clp protease proteolytic subunit, UniProt P0A6G7), 14 copies
- clpA (ATP-dependent Clp protease ATP-binding subunit ClpA, UniProt P0ABH9), 12 copies

EC: 3.4.21.92
Evidence: physical interaction evidence used in manual assertion (ECO:0000353); intact:EBI-9674634
References: PMID 22595189

Complex: Endopeptidase ClpAP complex
Complex Portal accession: CPX-3175
Also called: ClpAP protease complex

ATP-dependent serine protease which degrades intracellular unfolded or misfolded proteins.

Properties: clpA assembles into hexameric rings that bind coaxially to the clpP tetradecamer (CPX-3178) forming a barrel-like holoenzyme complex. The six Ile-Gly-Leu loops of a clpA hexamer dock in the hydrophobic pockets located near the outer edge of the apical surface of each clpP heptameric ring. Binding of these hexameric ATPases to the clpP tetradecamer mediates unfolding of substrates in an ATP-dependent manner. The unfolded polypeptide is threaded into the clpP inner chamber through the axial channel and degraded.

Gene Ontology: endopeptidase Clp complex (GO:0009368); ATP-dependent peptidase activity (GO:0004176); protein quality control for misfolded or incompletely synthesized proteins (GO:0006515); serine-type endopeptidase activity (GO:0004252); ATP binding (GO:0005524); zinc ion binding (GO:0008270)